TssA1 (tssA1, PA0082)

Organism: Pseudomonas aeruginosa PAO1
Location: Cytoplasmic
Specific function: protein binding, identical protein binding